MNXR192495: reaction in the MetaNetX namespace

Reaction: ambiguine D + CO2 + succinate + H2O = ambiguine J + 2-oxoglutarate + H(+) + O2 + chloride
Mass and charge balanced.
Compounds:
- ambiguine D (MNXM1112438; seedM:cpd32378), C26H30ClN2O3, charge 1, SMILES C#[N+][C@]12C3OC3C(C)(C)C3=NC4=CC=CC5=C4[C@]3(O)[C@]1(O)[C@H](C[C@@H](Cl)[C@]2(C)C=C)C5(C)C
- CO2 (MNXM13; chebi:16526), CO2, charge 0, SMILES O=C=O
- succinate (MNXM25; chebi:30031), C4H4O4, charge -2, SMILES O=C([O-])CCC(=O)[O-]
- H2O (WATER; mnx:WATER), H2O, charge 0, SMILES [H]O[H]
- ambiguine J (MNXM1112440; seedM:cpd32605), C26H31N2O3, charge 1, SMILES C#[N+][C@]12C3OC3C(C)(C)C3=NC4=CC=CC5=C4[C@]3(O)[C@]1(O)[C@H](CC[C@]2(C)C=C)C5(C)C
- 2-oxoglutarate (MNXM1368744; chebi:16810), C5H4O5, charge -2, SMILES O=C([O-])CCC(=O)C(=O)[O-]
- H(+) (MNXM1; mnx:PROTON), H, charge 1, SMILES [H+]
- O2 (MNXM735438; chebi:15379), O2, charge 0, SMILES O=O
- chloride (MNXM735978; chebi:17996), Cl, charge -1, SMILES [Cl-]

The same reaction in each source database:
- ModelSEED rxn46917: O2 + 2-Oxoglutarate + H+ + Cl- + ambiguine J = H2O + CO2 + Succinate + ambiguine D
